# Blomstrand syndrome
KEGG disease H00508
Also called: Blomstrand chondrodysplasia
Category: Congenital malformation

Blomstrand syndrome is a lethal osteochondrodysplasia due to nonfunctioning PTHrP receptors. Patients show increased bone density and advanced endochondral bone maturation.

## Genes
PTHR1 (parathyroid hormone 1 receptor)

## Pathways
Neuroactive ligand-receptor interaction (hsa04080)
Parathyroid hormone synthesis, secretion and action (hsa04928)
Endocrine and other factor-regulated calcium reabsorption (hsa04961)

## Classification
Human diseases in ICD-11 classification > 20 Developmental anomalies > Multiple developmental anomalies or syndromes > LD24  Syndromes with skeletal anomalies as a major feature

## Cross-references
ICD-11: LD24.1Y
MeSH: C537914
OMIM: 215045

## References
Duchatelet S et al. Recessive mutations in PTHR1 cause contrasting skeletal dysplasias in Eiken and Blomstrand syndromes. Hum Mol Genet 14:1-5 (2005) doi:10.1093/hmg/ddi001
